Reaction: Alcohols (MNXM491162) + Carboxylates (MNXM496984) = Carboxylic-esters (MNXM496985) + H2O (WATER)
Not balanced or not checked.
Compounds:
- Alcohols (MNXM491162; seedM:cpd22318), HO*, charge 0, SMILES [*]O[H]
- Carboxylates (MNXM496984; seedM:cpd26675), CHO2*, charge 0, SMILES [*]C(=O)O[H]
- Carboxylic-esters (MNXM496985; seedM:cpd26676), CO2*2, charge 0, SMILES [*]OC([*])=O
- H2O (WATER; mnx:WATER), H2O, charge 0, SMILES [H]O[H]

The same reaction in each source database:
- ModelSEED: H2O + Carboxylic-esters = H+ + Alcohols + Carboxylates

Names: carboxyesterase; B-esterase; CARBOXYLESTERASE-RXN.c; ali-esterase; alpha-carboxylesterase; butyrate esterase; butyryl esterase; carboxyl ester hydrolase; carboxylate esterase; carboxylesterase; carboxylic acid esterase; carboxylic esterase; carboxylic-ester hydrolase; cocaine esterase; esterase A; esterase B; esterase D; methylbutyrase; methylbutyrate esterase; monobutyrase; nonspecific carboxylesterase; procaine esterase; propionyl esterase; serine esterase; triacetin esterase; vitamin A esterase; CARBOXYLESTERASE-RXN.d; CARBOXYLESTERASE-RXN.e; CARBOXYLESTERASE-RXN.v
EC numbers: 3.1.1.1 (carboxylesterase)
Source identifiers: ModelSEED rxn19254, ModelSEED rxn38056, ModelSEED rxn38057, ModelSEED rxn38058
MetaNetX MNXR175342
